# D-Erythrose
KEGG compound C01796

## Properties
  Formula: C4H8O4
  Exact mass: 120.0423
  Mol weight: 120.10

## Classification
  Compounds with biological roles > Carbohydrates > Monosaccharides > Aldoses

## Cross-references
  CAS: 583-50-6
  PubChem: 4923
  ChEBI: 182523 27904
  J-GLOBAL: J166.114K
